Relations of Homo sapiens TRA-CGC3-1 in Comparative Toxicogenomics Database, through Pathway Commons
Gene-to-gene relations here were derived automatically, often by joining two papers through a shared chemical. They need not mean that one gene acts on the other.

TRA-CGC3-1 has its state changed by ANG [PMID 30442959]; DICER1 [PMID 30442959].
TRA-CGC3-1 is affected by sodium arsenite.